Causal activity model. Organism: Caenorhabditis elegans.

1. protein serine/threonine kinase activity, enabled by ire-1 [GO_REF:0000033, PMID 11779465]
   occurs in: endoplasmic reticulum membrane (part of ASI) [PMID 11779465]
   part of: endoplasmic reticulum unfolded protein response [PMID 25340700]
   is causally upstream of, positive effect (+) step 2 (cep-1 DNA-binding transcription factor activity) [PMID 25340700]; intrinsic apoptotic signaling pathway by p53 class mediator [PMID 25340700]

2. DNA-binding transcription factor activity, enabled by cep-1 [PMID 11696333]
   occurs in: nucleus (part of germ cell) [PMID 20970339]
   part of: intrinsic apoptotic signaling pathway by p53 class mediator [PMID 25340700]

Gene products: cep-1, ire-1

Model: Neuronal IRE-1 and C. elegans germline apoptosis